N(6)-methyl-L-lysyl(27)-[histone H3] (cpd42900) in ModelSEED biochemistry

Formed in:
- 2 O2 + 2 2-Oxoglutarate + N(6),N(6),N(6)-trimethyl-L-lysyl(27)-[histone H3] <=> 2 CO2 + 2 Succinate + 2 Formaldehyde + N(6)-methyl-L-lysyl(27)-[histone H3] (rxn54825)
- O2 + 2-Oxoglutarate + N(6),N(6)-dimethyl-L-lysyl(27)-[histone H3] <=> CO2 + Succinate + Formaldehyde + N(6)-methyl-L-lysyl(27)-[histone H3] (rxn54827)
- S-Adenosyl-L-methionine + L-lysyl(27)-[histone H3] <=> S-Adenosyl-homocysteine + H+ + N(6)-methyl-L-lysyl(27)-[histone H3] (rxn54843)
Consumed in:
- S-Adenosyl-L-methionine + N(6)-methyl-L-lysyl(27)-[histone H3] <=> S-Adenosyl-homocysteine + H+ + N(6),N(6)-dimethyl-L-lysyl(27)-[histone H3] (rxn54844)
- O2 + 2-Oxoglutarate + N(6)-methyl-L-lysyl(27)-[histone H3] <=> CO2 + Succinate + Formaldehyde + L-lysyl(27)-[histone H3] (rxn56407)